Pathway figure: Regulatory mechanism of the Wnt/Beta-catenin pathway in bone metabolism
Paper: Research progress on mesenchymal stem cell-derived exosomes in the treatment of osteoporosis induced by knee osteoarthritis (Review). Hai-Yan Xue, et al. Int J Mol Med. 2025 Oct;56(4). PMC12339181, F11
Possible Homo sapiens genes, matched automatically to the figure's text: LRP6, LRP5, SOST, RUNX2

Caption: Regulatory mechanism of the Wnt/β-catenin pathway in bone metabolism. Wnt proteins bind to Frizzled receptors and low-density lipoprotein receptor-related proteins 5/6 (LRP5/6), activating the β-catenin signaling cascade. This pathway promotes bone marrow mesenchymal stem cell differentiation toward osteoblasts while enhancing osteogenic activity. The inhibitory molecules DKK1 and SOST antagonize Wnt signaling by blocking LRP5/6 coreceptor engagement. DKK1, Dickkopf-1; SOST, sclerostin; LRP5/6, low-density lipoprotein receptor-related protein 5/6; GSK-3β, glycogen synthase kinase-3β. TCF/LEF, T-cell factor/lymphoid enhancer-binding factor. The arrows indicate the direction of change: ↑, increased expression/activity; ↓, decreased expression/inhibition
